Ligand: TAC4
Organism: Homo sapiens
Protein name: Tachykinin-4

Receptors in cell-cell communication lists:
TACR1 (Substance-P receptor): listed by CellChatDB (via LIANA), CellChatDB v2, CellTalkDB, Cellinker (via LIANA), ConnectomeDB2025, LIANA consensus, LRdb, NicheNet v1, NicheNet v2, OmniPath ligrecextra, Ramilowski 2015, connectomeDB2020, iTALK; TAC signalling; secreted signaling; KEGG: hsa04080; secreted ligand; literature supported; stimulation; PMID 11786503, 11062498, 15224188
TACR2 (Substance-K receptor): listed by CellTalkDB, Cellinker (via LIANA), ConnectomeDB2025, LIANA consensus, LRdb, NicheNet v1, NicheNet v2, OmniPath ligrecextra, Ramilowski 2015, connectomeDB2020, iTALK; secreted ligand; literature supported; PMID 11786503
TACR3 (Neuromedin-K receptor): listed by CellTalkDB, Cellinker (via LIANA), ConnectomeDB2025, LIANA consensus, LRdb, NicheNet v1, NicheNet v2, OmniPath ligrecextra, Ramilowski 2015, connectomeDB2020, iTALK; secreted ligand; inferred from the human pair; literature supported; PMID 11786503